Pathway: lipid IV(A) biosynthesis
Organism: Pelobacter propionicus (strain DSM 2379 / NBRC 103807 / OttBd1)

Class: Glycolipid biosynthesis

Sub-pathway: lipid IV(A) from (3R)-3-hydroxytetradecanoyl-[acyl-carrier-protein] and UDP-N-acetyl-alpha-D-glucosamine
Step 6 of 6: Tetraacyldisaccharide 4'-kinase, gene lpxK (Ppro_3028), UniProt A1ATF5, EC 2.7.1.130
  a lipid A disaccharide + ATP = a lipid IVA + ADP + H(+) [RHEA:67840]
  Evidence for the pathway: by sequence model
